MNXR185899: reaction in the MetaNetX namespace

Reaction: 3 H(+) (MNXM1) [side 1] + keto-L-sorbose (MNXM59041) [side 2] + N(pros)-phospho-L-histidine residue (MNXM726468) [side 1] = Protein-Histidines (MNXM680853) [side 1] + L-sorbose 1-phosphate (MNXM722989) [side 1]
Mass and charge balanced. Transport between compartments.

The same reaction in each source database:
- ModelSEED rxn44723: PTSH-PHOSPHORYLATED [inside] + L-sorbose [outside] = L-Sorbose 1P [inside] + Protein-Histidines [inside]
- ModelSEED rxn47704: PTSH-PHOSPHORYLATED [inside] + keto-L-sorbose [outside] = L-Sorbose 1P [inside] + Protein-Histidines [inside]
